MNXR137584: tetra-mycolyl-hexaarabinose-synthesis-conglomeration

Reaction: tetramycolyl-hexaarabinoside--tdm1--tdm2-tre---Mtb (MNXM13016) = tetra-mycolyl-hexa-arabinose-compounds--all (MNXM5941)
Not balanced or not checked.
Compounds:
- tetramycolyl-hexaarabinoside--tdm1--tdm2-tre---Mtb (MNXM13016; seedM:cpd16992)
- tetra-mycolyl-hexa-arabinose-compounds--all (MNXM5941; seedM:cpd16976)

The same reaction in each source database:
- ModelSEED rxn13543 (tetra-mycolyl-hexaarabinose-synthesis-conglomeration; TMHASFLUX1): tetramycolyl-hexaarabinoside--tdm1--tdm2-tre---Mtb = tetra-mycolyl-hexa-arabinose-compounds--all
